HEPH: pathway-derived functional interactions
Reactome functional interaction network. Organism: Homo sapiens.

- HEPH is functionally linked, without direction, to [same complex] SLC40A1.